Organism: Saccharomyces cerevisiae S288C
Source: YeastPathways SGD 22.5

Steps:
1. D-glucopyranose 6-phosphate + NADP+ => 6-phospho D-glucono-1,5-lactone + NADPH + H+ (EC 1.1.1.49)
   enzyme: glucose-6-phosphate dehydrogenase, encoded by ZWF1 (YNL241C); evidence: experimental, PMID 2269430, 11557322, 12584194
2. 6-phospho D-glucono-1,5-lactone + H2O => H+ + D-gluconate 6-phosphate (EC 3.1.1.31)
   enzyme: 6-phosphogluconolactonase, encoded by SOL4 (YGR248W), SOL3 (YHR163W)
3. D-gluconate 6-phosphate + NADP+ => D-ribulose 5-phosphate + CO2 + NADPH (EC 1.1.1.44)
   enzyme: 6-phosphogluconate dehydrogenase, decarboxylating, encoded by GND1 (YHR183W)
4. D-ribulose 5-phosphate <=> D-ribose 5-phosphate (EC 5.3.1.6)
   enzyme: ribose-5-phosphate ketol-isomerase, encoded by RKI1 (YOR095C)
5. D-ribulose 5-phosphate <=> D-xylulose 5-phosphate (EC 5.1.3.1)
   enzyme: D-ribulose-5-Phosphate 3-epimerase, encoded by RPE1 (YJL121C)
6. D-ribose 5-phosphate + D-xylulose 5-phosphate <=> D-sedoheptulose 7-phosphate + D-glyceraldehyde 3-phosphate (EC 2.2.1.1)
   enzyme: transketolase, encoded by TKL2 (YBR117C), TKL1 (YPR074C)
   follows step 4
7. D-sedoheptulose 7-phosphate + D-glyceraldehyde 3-phosphate <=> β-D-fructofuranose 6-phosphate + D-erythrose 4-phosphate (EC 2.2.1.2)
   enzyme: transaldolase, encoded by TAL1 (YLR354C), NQM1 (YGR043C)
8. D-erythrose 4-phosphate + D-xylulose 5-phosphate <=> β-D-fructofuranose 6-phosphate + D-glyceraldehyde 3-phosphate (EC 2.2.1.1)
   enzyme: transketolase, encoded by TKL1 (YPR074C), TKL2 (YBR117C)

Genes (11): ZWF1, SOL4, SOL3, GND1, RKI1, RPE1, TKL2, TKL1, TAL1, NQM1, GND2

The pathway described above is: pentose phosphate pathway

Identifier: PENTOSE-P-PWY
Synonyms: pentose shunt; hexose monophosphate shunt; phosphogluconate pathway; superpathway of oxidative and non-oxidative branches of pentose phosphate pathway
Pathway class: Pentose Phosphate Pathways
Sub-pathways: pentose phosphate pathway (oxidative branch) I; pentose phosphate pathway (non-oxidative branch)

Summary:
The pentose phosphate pathway is important for generating NADPH, which is a source of reducing energy, as well as a variety of sugar molecules that are required for the biosynthesis of nucleic acids and amino acids. [PMID 8929392][PMID 8910528][PMID 9813062][PMID 11298766][PMID 1628611][PMID 15960801][PMID 7916691][PMID 14690456]. This pathway is also important for protecting yeast from oxidative stress, since NADPH is an essential cofactor for glutathione- and thioredoxin-dependent enzymes that defend cells against oxidative damage [PMID 8929392][PMID 8910528][PMID 11557322][PMID 16179340].

The pentose phosphate pathway is of industrial interest for the fermentation of xylose to ethanol [PMID 11916674]. Xylose is the predominant sugar found in biomass such as agricultural wastes, wood, municipal solid wastes, and wastes from pulp and paper industries, and possibly could serve as a low-cost and abundant raw material for fuel ethanol production [PMID 8534086]. Saccharomyces cerevisiae does not naturally metabolize xylose, but recombinant S. cerevisiae strains containing the xylose reductase and xylitol dehydrogenase genes from Pichia stipitis are able to metabolize xylose via the pentose phosphate pathway [PMID 15630585][PMID 8534086]. Changes in the levels of enzymes in the pentose phosphate pathway effect the fitness, ethanol production, and amount of xylose metabolized by these recombinant xylose-utilizing strains.

The pentose phosphate pathway is also of medical interest because mutations in the human homologs of some yeast pentose phosphate genes are associated with a variety of diseases. Zwf1p is homologus to human glucose-6-phosphate dehydrogenase (G6PD), which has been implicated in neonatal jaundice and haemolytic anemia. Sol3p and Sol4p have similarity to human PGLS, which is associated with 6- phosphogluconolactonase deficiency and may contribute to some forms of G6PD-associated hemolytic anemia [PMID 10518023]. Sol3p and Sol4p also have similarity to human H6PD, which is associated with cortisone reductase deficiency [PMID 10518023]. Gnd1p and Gnd2p have similarity to human PGD, mutation in which may also contribute to some forms of G6PD-associated hemolytic anemia [PMID 10518023]. Tal1p is similar to human TALDO1, mutation in which has been reported to be associated with transaldolase deficiency and hepatosplenomegaly [PMID 8300619]. Rki1p has similarity to human RPIA, which has been associated with ribose 5-phosphate isomerase deficiency, leukoencephalopathy and peripheral neuropathy [PMID 16054529].
